Organism: Homo sapiens

Complexes listed under this subunit:
- [this subunit] x2 [PDB; PDB:4y8d, PDB:4o38, PDB:4c57, PDB:5y7z]

Subunit: GAK